purE to purD operon
Bacillus subtilis 168, SubtiWiki

Genes in order:
1. purE (BSU_06420): phosphoribosylaminoimidazole carboxylase (ATP-dependent)
2. purK (BSU_06430): phosphoribosylaminoimidazole carboxylase (ATP-dependent)
3. purB (BSU_06440): adenylsuccinate lyase
4. purC (BSU_06450): phosphoribosylaminoimidazole succinocarboxamide synthase
5. purS (BSU_06460): phosphoribosylformylglycinamidine synthase
6. purQ (BSU_06470): phosphoribosylformylglycinamidine synthase
7. purL (BSU_06480): phosphoribosylformylglycinamidine synthase
8. purF (BSU_06490): glutamine phosphoribosyldiphosphate amidotransferase
9. purM (BSU_06500): phosphoribosylaminoimidazole synthetase
10. purN (BSU_06510): phosphoribosylglycinamide formyltransferase
11. purH (BSU_06520): phosphoribosylaminoimidazole carboxamide formyltransferaseand inosine-monophosphate cyclohydrolase
12. purD (BSU_06530): phosphoribosylglycinamide synthetase

Termination: G-box
Repressed by: purR
Sigma factor: sigA
